Pathway: L-methionine biosynthesis via salvage pathway
Organism: Shouchella clausii (strain KSM-K16) (Alkalihalobacillus clausii)

Class: Amino-acid biosynthesis

Sub-pathway: S-methyl-5-thio-alpha-D-ribose 1-phosphate from S-methyl-5'-thioadenosine (hydrolase route)
Step 1 of 2: 5'-methylthioadenosine/S-adenosylhomocysteine nucleosidase, gene mtnN (ABC1603), UniProt Q5WHL7, EC 3.2.2.9
  S-adenosyl-L-homocysteine + H2O = S-(5-deoxy-D-ribos-5-yl)-L-homocysteine + adenine [RHEA:17805]
  S-methyl-5'-thioadenosine + H2O = 5-(methylsulfanyl)-D-ribose + adenine [RHEA:13617]
  5'-deoxyadenosine + H2O => 5-deoxy-D-ribose + adenine [RHEA:29859]
  Evidence for the pathway: by sequence model

Sub-pathway: L-methionine from S-methyl-5-thio-alpha-D-ribose 1-phosphate
Step 3 of 6: Putative 2,3-diketo-5-methylthiopentyl-1-phosphate enolase, gene mtnW (ABC1775), UniProt Q5WH45, EC 5.3.2.5
  5-methylsulfanyl-2,3-dioxopentyl phosphate = 2-hydroxy-5-methylsulfanyl-3-oxopent-1-enyl phosphate [RHEA:18769]
  Cofactors: Mg(2+)
